Pathway: UMP biosynthesis via salvage pathway
Organism: Corynebacterium efficiens (strain DSM 44549 / YS-314 / AJ 12310 / JCM 11189 / NBRC 100395)

Class: Pyrimidine metabolism

Sub-pathway: UMP from uracil
Step 1 of 1: Uracil phosphoribosyltransferase, gene upp (CE0704), UniProt Q8FRQ5, EC 2.4.2.9
  UMP + diphosphate = 5-phospho-alpha-D-ribose 1-diphosphate + uracil [RHEA:13017]
  Cofactors: Mg(2+)
  Regulation: Allosterically activated by GTP.
  Function: Catalyzes the conversion of uracil and 5-phospho-alpha-D-ribose 1-diphosphate (PRPP) to UMP and diphosphate.
  Evidence for the pathway: by sequence model
